ModelSEED model template for human. Each reaction is followed by the functional roles that bring it into a model.

NADH + H+ + HMF <=> NAD + 2,5-Di(hydroxymethyl)furan (rxn21092; gapfilling)
H2O + O2 + HMF => H2O2 + H+ + 5-hydroxymethylfurfural-2-furoate (rxn23375; gapfilling)
O2 + 5-hydroxymethylfurfural-2-furoate => H2O2 + 5-formyl-2-furoate (rxn23376; gapfilling)
H2O + O2 + 5-formyl-2-furoate => H2O2 + H+ + 2,5-furan dicarboxylate (rxn23377; gapfilling)
H+ + 2,5-furan dicarboxylate => CO2 + 2-Furoate (rxn23378; gapfilling)
ATP + CoA + 2-Furoate <=> PPi + AMP + 2-Furoyl-CoA (rxn02140; conditional)
H2O + 2-oxoglutaryl-CoA => CoA + 2-Oxoglutarate + H+ (rxn23383; gapfilling)
NAD + furfuryl alcohol <=> NADH + H+ + Furfural (rxn23384; gapfilling)
H2O + O2 + Furfural => H2O2 + H+ + 2-Furoate (rxn23385; gapfilling)

These steps belong to the pathway Furfural degradation.